Diaph3 mouse PMID:24069443
Organism: Mus musculus
Type: Gene Ontology causal activity model
Gene products: Diaph3

Activities:
1. activity of Diaph3 [direct assay: PMID 24069443]
   occurs in: oocyte [PMID 24069443]

2. activity of Diaph3 [direct assay: PMID 24069443]
   occurs in: spindle pole [PMID 24069443]

3. activity of Diaph3 [direct assay: PMID 24069443]
   occurs in: microtubule organizing center [PMID 24069443]

4. activity of Diaph3 [direct assay: PMID 24069443]
   is causally upstream of or within microtubule cytoskeleton organization [direct assay: PMID 24069443]

5. activity of Diaph3 [direct assay: PMID 24069443]
   is causally upstream of or within microtubule polymerization [direct assay: PMID 24069443]